# Calcitonin-CALCRb complex

Organism: Homo sapiens
Source: CORUM
Cell line: BHK-570 cells
Purification: experimentally-observed; labelling assay
Reference: PMID 7476993

Two subtypes of the human calcitonin receptor (hCTR) have been described which differ from one another by the presence or absence of a 16-amino acid insert in the first intracellular loop. The presence of the insert significantly reduced the ability of the receptor to couple to both adenylate cyclase and phospholipase C. Stimulation of a transient calcium response was only observed with the insert-negative receptor (PMID: 7476993). Splice variant a is the insert-negative isoform, splice variant b contains the 16-amino acid insert. The calcitonin gene is alternatively spliced and the resulting proteins are post-translationally cleaved into several mature peptides (calcitonin, calcitonin gene-related peptide, katacalcin). The Peptide in this complex is calcitonin.

Subunits (2):
- CALCR (calcitonin receptor): Calcitonin receptor
- CALCA (calcitonin related polypeptide alpha): Calcitonin

Synonyms: CALCA-CALCR (splice variant b) complex
Functions: G protein-coupled receptor signaling pathway
Drugs: The binding affinity and the on/off rate of binding for salmon calcitonin were identical for the two receptor isoforms (PMID: 7476993).
